Automatic matches of the figure's words to Homo sapiens gene names (unchecked): TTN, ETS1, BMP10, MYH7, TNNT2, ACTC1, MTOR, LMNA, SRF, EMD, NOX4, SIRT1, SCN5A, SUN1, CACNA1C, RYR2, DSC2, DSP

Caption: Signaling pathways in DCMDCM is not caused by a single gene or pathway. Instead, various pathogenic genes converge through an intricate network of intersecting signaling cascades. This multi-step process ultimately drives cardiomyocytes toward common pathological endpoints, including apoptosis, inflammation, cytoskeletal disarray, fibrosis, and mitochondrial damage. These cellular events culminate in the organ-level phenotype of DCM, characterized by left ventricular dilation and impaired myocardial contractility. (Created in BioRender. x, Z. (2026) https://BioRender.com/8y3e2m7)
Paper: Research progress on pathogenic genes of dilated cardiomyopathy. Xiao Zhang, et al. iScience. 2026 May 15;29(5). PMC13122708, F4
Pathway figure: Signaling pathways in DCMDCM is not caused by a single gene or pathway
